Curated chemical-gene interactions, Comparative Toxicogenomics Database
Organism: Sus scrofa

Interactions in context:
- 1,10-phenanthroline inhibits the reaction [ENPEP protein results in increased hydrolysis of the compound] (PMID 8141778)
- amastatin inhibits the reaction [ENPEP protein results in increased hydrolysis of the compound] (PMID 8141778)
- Calcium Chloride promotes the reaction [ENPEP protein results in increased hydrolysis of the compound] (PMID 8141778)
- ENPEP protein results in increased hydrolysis of the compound (PMID 8141778)

Compound: Aspartame (MeSH D001218)
